EC 1.2.1.87: propanal dehydrogenase (CoA-propanoylating)

Reaction catalysed:
- propanal + NAD(+) + CoA = propanoyl-CoA + NADH + H(+)
Comments:
- The enzyme forms a bifunctional complex with EC 4.1.3.43, with a tight channel connecting the two subunits.
- Also acts, more slowly, on glycolaldehyde and butanal.
- In Pseudomonas species the enzyme forms a bifunctional complex with EC 4.1.3.39.
- The enzymes from the bacteria Burkholderia xenovorans and Thermus thermophilus also perform the reaction of EC 1.2.1.10.
- NADP(+) can replace NAD(+) with a much slower rate.
Class: Oxidoreductases (EC 1.-.-.-) > Acting on the aldehyde or oxo group of donors (EC 1.2.-.-) > With NAD(+) or NADP(+) as acceptor (EC 1.2.1.-)
Rhea reactions: propanal + NAD(+) + CoA = propanoyl-CoA + NADH + H(+) (RHEA:36027)
Pathways recorded on its proteins:
- Polyol metabolism; 1,2-propanediol degradation (2)
- Xenobiotic degradation; polychlorinated biphenyl degradation (1)

Swiss-Prot proteins (10 in 10 organisms):
- Citrobacter freundii: pduP (B1VB75)
- Mycobacterium bovis (strain ATCC BAA-935 / AF2122/97): hsaG (Q7TTR4)
- Mycobacterium bovis (strain BCG / Pasteur 1173P2): hsaG (A1KPM0)
- Mycobacterium bovis (strain BCG / Tokyo 172 / ATCC 35737 / TMC 1019): hsaG (C1AHZ3)
- Mycobacterium tuberculosis (strain ATCC 25177 / H37Ra): hsaG (A5U8K9)
- Mycobacterium tuberculosis (strain ATCC 25618 / H37Rv): hsaG (P9WQH3)
- Mycobacterium tuberculosis (strain CDC 1551 / Oshkosh): hsaG (P9WQH2)
- Paraburkholderia xenovorans (strain LB400): bphJ (Q79AF6)
- Salmonella typhimurium (strain LT2 / SGSC1412 / ATCC 700720): pduP (Q9XDN1)
- Thermus thermophilus (strain ATCC 27634 / DSM 579 / HB8): TTHB247 (Q53WH9)
